Curated chemical-gene interactions, Comparative Toxicogenomics Database
Organism: Mus musculus

Effects on cell and tissue processes:
- [Dronabinol affects lipid metabolic process] which results in decreased abundance of the compound, in Hippocampus (PMID 29408467)
- [Dronabinol affects lipid metabolic process] which results in decreased abundance of the compound, in Brain Stem (PMID 29408467)
- [Dronabinol affects lipid metabolic process] which results in increased abundance of the compound, in Corpus Striatum (PMID 29408467)

Compound: N-stearoyl-DL-methionine (MeSH C009315)
